Ligand: bexagliflozin
Type: synthetic organic, approved drug

Targets:
Sodium/glucose cotransporter 1 [SLC5A1] (inhibitor, inhibition; pIC50 5.2; human; PMID 21737266)
Sodium/glucose cotransporter 2 [SLC5A2] (inhibitor, inhibition, selective; pIC50 8.6; human; PMID 21737266)